NAD(+) biosynthesis in Acinetobacter baumannii (strain ATCC 17978 / DSM 105126 / CIP 53.77 / LMG 1025 / NCDC KC755 / 5377)

Class: Cofactor biosynthesis

Sub-pathway: iminoaspartate from L-aspartate (dehydrogenase route)
Step 1 of 1: L-aspartate dehydrogenase, gene nadX (A1S_0956), UniProt A3M394, EC 1.4.1.21
  L-aspartate + NADP(+) + H2O = oxaloacetate + NH4(+) + NADPH + H(+) [RHEA:11784]
  L-aspartate + NAD(+) + H2O = oxaloacetate + NH4(+) + NADH + H(+) [RHEA:11788]
  Function: Specifically catalyzes the NAD or NADP-dependent dehydrogenation of L-aspartate to iminoaspartate.
  Evidence for the pathway: by sequence model

Sub-pathway: nicotinate D-ribonucleotide from nicotinate
Step 1 of 1: Nicotinate phosphoribosyltransferase, gene pncB (A1S_3380), UniProt A3MA25, EC 6.3.4.21
  5-phospho-alpha-D-ribose 1-diphosphate + nicotinate + ATP + H2O = nicotinate beta-D-ribonucleotide + ADP + phosphate + diphosphate [RHEA:36163]
  Function: Catalyzes the synthesis of beta-nicotinate D-ribonucleotide from nicotinate and 5-phospho-D-ribose 1-phosphate at the expense of ATP.
  Evidence for the pathway: by sequence model
